# LRP5+FZD9
Organism: Homo sapiens

Ligands in cell-cell communication lists:
1. WNT1 (Proto-oncogene Wnt-1): listed by CellPhoneDB v5; Signaling by WNT; ligand-receptor; PMID 24532711
2. WNT11 (Protein Wnt-11): listed by CellPhoneDB v5; Signaling by WNT; ligand-receptor; PMID 24532711
3. WNT16 (Protein Wnt-16): listed by CellPhoneDB v5; Signaling by WNT; ligand-receptor; PMID 24532711
4. WNT2 (Protein Wnt-2): listed by CellPhoneDB v5; Signaling by WNT; ligand-receptor; PMID 24532711
5. WNT2B (Protein Wnt-2b): listed by CellPhoneDB v5; Signaling by WNT; ligand-receptor; PMID 24532711
6. WNT3 (Proto-oncogene Wnt-3): listed by CellPhoneDB v5; Signaling by WNT; ligand-receptor; PMID 24532711
7. WNT3A (Protein Wnt-3a): listed by CellPhoneDB v5; Signaling by WNT; ligand-receptor; PMID 24532711
8. WNT4 (Protein Wnt-4): listed by CellPhoneDB v5; Signaling by WNT; ligand-receptor; PMID 24532711
9. WNT5A (Protein Wnt-5a): listed by CellPhoneDB v5; Signaling by WNT; ligand-receptor; PMID 24532711
10. WNT5B (Protein Wnt-5b): listed by CellPhoneDB v5; Signaling by WNT; ligand-receptor; PMID 24532711
11. WNT6 (Protein Wnt-6): listed by CellPhoneDB v5; Signaling by WNT; ligand-receptor; PMID 24532711
12. WNT7A (Protein Wnt-7a): listed by CellPhoneDB v5; Signaling by WNT; ligand-receptor; PMID 24532711
13. WNT7B (Protein Wnt-7b): listed by CellPhoneDB v5; Signaling by WNT; ligand-receptor; PMID 24532711
14. WNT8A (Protein Wnt-8a): listed by CellPhoneDB v5; Signaling by WNT; ligand-receptor; PMID 24532711
15. WNT8B (Protein Wnt-8b): listed by CellPhoneDB v5; Signaling by WNT; ligand-receptor; PMID 24532711
16. WNT9A (Protein Wnt-9a): listed by CellPhoneDB v5; Signaling by WNT; ligand-receptor; PMID 24532711
17. WNT9B (Protein Wnt-9b): listed by CellPhoneDB v5; Signaling by WNT; ligand-receptor; PMID 24532711